A compound

## Properties
Formula: C30H50O
Exact mass: 426.3862
Mol weight: 426.72

## Reactions
(S)-2,3-Epoxysqualene <=> this compound (R09909, EC 5.4.99.49)

## Classification
Lipids > PR  Prenol lipids > PR01 Isoprenoids > PR0106 C30 isoprenoids (triterpenes) > PR010616 Taraxerane, multiflorane, glutinane and friedelane triterpenoids

This compound is Glutinol.
KEGG compound C20188

## Cross-references
PubChem: 163311931
LIPIDMAPS: LMPR0106160004
